Calcifediol
organism not stated, Comparative Toxicogenomics Database, MeSH D002112

Interactions in context:
- CYP27A1 protein results in increased chemical synthesis of Calcifediol (PMID 26704532)
- CYP27B1 protein results in increased hydroxylation of Calcifediol (PMID 26704532)
- CYP27B1 results in increased hydroxylation of Calcifediol (PMID 16280049)
- CYP2R1 protein results in increased chemical synthesis of Calcifediol (PMID 26704532)
- Calcifediol inhibits the reaction [Guanidine promotes the reaction [SOD1 protein mutant form binds to SOD1 protein mutant form]] (PMID 27556028)

Effects on cell and tissue processes:
- Calcifediol inhibits the reaction [Guanidine promotes the reaction [[SOD1 protein mutant form binds to SOD1 protein mutant form] which results in increased protein homooligomerization]] (PMID 27556028)
